# Hypnotics
KEGG reference pathway map07032
Class: Pathway map

## Compounds
Trichloroethanol (C07490)

## Related pathways
Metabolism of xenobiotics by cytochrome P450 (map00980)
Anxiolytics (map07030)
Histamine H1 receptor antagonists (map07212)

## References
Sano T et al. [Medicinal Chemistry, an Introduction (7th ed)] (In Japanese) Nankodo (2002)
Tanaka C and Kato R (eds). [New Pharmacology (4th ed)] (In Japanese) Nankodo (2002)
Bertram GK (ed). Basic & Clinical Pharmacology (9th ed) Lange (2004)
Neubauer DN. Indiplon: the development of a new hypnotic. Expert Opin Investig Drugs 14:1269-76 (2005) doi:10.1517/13543784.14.10.1269
Sternbach LH. The benzodiazepine story. J Med Chem 22:1-7 (1979) PMID:34039
Halas CJ. Eszopiclone. Am J Health Syst Pharm 63:41-8 (2006) doi:10.2146/ajhp050357
PubMed ids linked to this entry: 16185169, 16373464, 34039
